Proposed paclitaxel biosynthetic pathway
Reconstitution of Early Paclitaxel Biosynthetic Network. Jack Chun-Ting Liu, et al. bioRxiv. 2023 Sep 28;25(NA):2023.09.27.559859. PMC10557666, F1

Paclitaxel biosynthesis is proposed to involve 19 enzymes, including 11 well-characterized enzymes (blue), 3 partially characterized enzymes (purple), and 5 enzymes yet to be discovered. Enzymes used in this study are circled with boxes. Due to unavailability of early pathway intermediate, T2αΗ and T7bΗ were characterized with surrogate substrate taxusin (taxadien-5α,9α,10β,13α-acetoxy)55 while TBT was characterized with a 2-O-debenzoyl-13-O-acetyl baccatin III derivative.56.

Possible Homo sapiens genes, matched automatically to the figure's text: CTSL, NLN, CA2, SLC25A20, PAM, MYCBP2
